Relations of Homo sapiens OMA1 in Comparative Toxicogenomics Database, through Pathway Commons
Gene-to-gene relations here were derived automatically, often by joining two papers through a shared chemical. They need not mean that one gene acts on the other.

OMA1 has its expression controlled by NOG [PMID 27188386].
OMA1 is affected by 2,3,7,8-tetrachlorodibenzodioxine [PMID 11489354]; 4-\{[(5,5,8,8-tetramethyl-5,6,7,8-tetrahydronaphthalen-2-yl)carbonyl]amino\}benzoic acid [PMID 16982809]; 5-aza-2'-deoxycytidine [PMID 23300844]; CGP 52608 [PMID 28238834]; N(alpha)-methyl-L-tryptophan [PMID 31054353]; Rosiglitazone [PMID 16982809]; aristolochic acid A [PMID 33212167]; benzo[a]pyrene [PMID 27901495]; carbamazepine [PMID 25979313]; cisplatin [PMID 23300844, 27392435]; copper(II) sulfate [PMID 19549813]; cyclosporin A [PMID 20106945]; dicrotophos [PMID 28302478]; dorsomorphin [PMID 27188386]; entinostat [PMID 26272509, 27188386]; formaldehyde [PMID 23649840]; methyl methanesulfonate [PMID 23649840]; methylmercury chloride [PMID 28001369]; paracetamol [PMID 21420995, 29067470]; phenobarbital [PMID 19159669]; quercetin [PMID 21632981]; quercitrin [PMID 25193878]; sunitinib [PMID 31533062]; tris(2-butoxyethyl) phosphate [PMID 29024780]; valproic acid [PMID 17292431, 25979313, 26272509, 27188386, 28001369, 29154799].
OMA1 is in a complex with RORA.